Cep162 (MGI:MGI:1925343)
Organism: Mus musculus
Type: Gene Ontology causal activity model

Annotated activities:
- Cep162 has protein binding; input Cep120 [PMID 17920017]